Understanding metabolic regulation and its influence on cell physiology
Understanding metabolic regulation and its influence on cell physiology. Christian M. Metallo, et al. Mol Cell. ;49(3):388-398. PMC3569837, F2

The oxidative pentose phosphate pathway (PPP; red arrows) generates NADPH to maintain reduced glutathione, combat reactive oxygen species (ROS), and maintain redox homeostasis. Transcriptional events and direct enzyme regulation via metabolic intermediates and PTMs mediate both long-lasting and rapid responses to oxidative stress by modulating oxidative PPP flux. Factors that increase oxidative PPP flux are shown in red, while those that reduce flux are shown in blue.

Possible Homo sapiens genes, matched automatically to the figure's text: G6PD, PGD, TIGAR, PFKFB4, F2, KEAP1
